A compound

Properties:
  Formula: C6H5IO
  Exact mass: 219.9385
  Mol weight: 220.01

Reactions:
  S-Adenosyl-L-methionine + this compound <=> S-Adenosyl-L-homocysteine + 2-Iodophenol methyl ether (R03746, EC 2.1.1.26)

The compound described above: 2-Iodophenol
KEGG compound C01874

Cross-references:
  CAS: 533-58-4
  PubChem: 4988
  ChEBI: 16706
  PDB-CCD: 6X8[PDBj]
  J-GLOBAL: J53.758F
